glutamate 2,3-aminomutase
KEGG ortholog K19814
Symbol: eam
EC: 5.4.3.9

[Functional classification]
  KEGG Orthology (KO) > Not Included in Pathway or Brite > Unclassified: metabolism > Enzymes with EC numbers
  Enzymes > 5. Isomerases > 5.4  Intramolecular transferases > 5.4.3  Transferring amino groups > 5.4.3.9  glutamate 2,3-aminomutase

[Cross-references]
  COG: COG1509

[References]
  Ruzicka FJ and Frey PA. Glutamate 2,3-aminomutase: a new member of the radical SAM superfamily of enzymes. Biochim Biophys Acta 1774:286-96 (2007) doi:10.1016/j.bbapap.2006.11.008
